Relations of Homo sapiens SLC1A4 in Recon X, through Pathway Commons
The pairs below are inferred automatically from reactions and complexes. Any citations are for those, not for the pair itself.

SLC1A4 catalyses a step that follows the step catalysed by ABCA1 [PMID 11824937, 14502423, 14530974, 14770309, 14770310]; AMT [PMID 6137189, 14530974]; ANPEP [PMID 6126478, 12675513, 14530974]; ATG9B [PMID 14530974, 18042542]; ATP1A1 [PMID 8833915, 9159180, 10456317, 11824937, 14502423, 14530974]; ATP1A2 [PMID 8833915, 9159180, 10456317, 11824937, 14502423, 14530974]; ATP1A3 [PMID 8833915, 9159180, 10456317, 11824937, 14502423, 14530974]; ATP1A4 [PMID 8833915, 9159180, 10456317, 11824937, 14502423, 14530974]; ATP1B1 [PMID 8833915, 9159180, 10456317, 11824937, 14502423, 14530974]; ATP1B2 [PMID 8833915, 9159180, 10456317, 11824937, 14502423, 14530974]; ATP1B3 [PMID 8833915, 9159180, 10456317, 11824937, 14502423, 14530974]; ATP1B4 [PMID 8833915, 9159180, 10456317, 11824937, 14502423, 14530974]; CAD [PMID 6469715, 10347152, 14530974]; CFAP410 [PMID 1968061, 11824937, 14502423]; CLTRN [PMID 11824937, 14502423, 15632147, 18195088, 18400692, 19184091 and 1 more]; CNDP1 [PMID 4919261, 6993048, 12473676, 14530974, 20178671]; CNDP2 [PMID 4919261, 6993048, 12473676, 14530974, 20178671]; CTH [PMID 10727430, 14530974, 15189131]; DBT [PMID 675382, 3768405, 6250440, 12514185, 14502423]; GGCT [PMID 2570694, 14530974]; GGH [PMID 2867095, 9614206, 11375437, 11824937, 14502423]; GOT1 [PMID 7113743, 14530974, 15189131]; GPT [PMID 11863375, 14530974]; GPT2 [PMID 11863375, 14530974]; HACD1 [PMID 8602861, 8661012, 10395894, 10721716, 11824937, 14502423 and 2 more].
SLC1A4 catalyses a step that follows the step catalysed by HACD2 [PMID 8602861, 8661012, 10395894, 10721716, 11824937, 14502423 and 2 more]; KYNU [PMID 9180257, 14530974]; LAP3 [PMID 6126478, 12675513, 14530974]; MARK1 [PMID 1968061, 11824937, 14502423]; NME1 [PMID 1296212, 3003500, 4762917, 4797019, 4822504, 5059882 and 2 more]; NME1-NME2 [PMID 1296212, 3003500, 4762917, 4797019, 4822504, 5059882 and 2 more]; NME2 [PMID 1296212, 3003500, 4762917, 4797019, 4822504, 5059882 and 2 more]; NME3 [PMID 1296212, 3003500, 4762917, 4797019, 4822504, 5059882 and 2 more]; NME4 [PMID 1296212, 3003500, 4762917, 4797019, 4822504, 5059882 and 2 more]; NME5 [PMID 1296212, 3003500, 4762917, 4797019, 4822504, 5059882 and 2 more]; NME6 [PMID 1296212, 3003500, 4762917, 4797019, 4822504, 5059882 and 2 more]; NME7 [PMID 1296212, 3003500, 4762917, 4797019, 4822504, 5059882 and 2 more]; NOS3 [PMID 14530974, 18042542]; PEPD [PMID 2317925, 11824937, 14502423, 14580160, 15552267, 18340504]; PFKL [PMID 1968061, 11824937, 14502423]; PFKM [PMID 1968061, 11824937, 14502423]; PFKP [PMID 1968061, 11824937, 14502423]; PKLR [PMID 1296212, 3003500, 4762917, 4797019, 4822504, 5059882 and 2 more]; PKM [PMID 1296212, 3003500, 4762917, 4797019, 4822504, 5059882 and 2 more]; PLD2 [PMID 11182251, 14530974]; PLPBP [PMID 14530974]; PSPH [PMID 9188776, 9573387, 14530974]; PTDSS1 [PMID 14530974]; PTDSS2 [PMID 14530974]; SHMT1 [PMID 8505317, 8611185, 9038835, 14530974].
SLC1A4 catalyses a step that follows the step catalysed by SLC12A1 [PMID 7629105, 8640224, 10617769, 11824937, 12657561, 12739168 and 2 more]; SLC13A1 [PMID 10811962, 11161786, 11824937, 14502423, 14530974]; SLC13A2 [PMID 8946005, 8967342, 11824937, 12177002, 12445824, 14502423 and 1 more]; SLC13A3 [PMID 10099705, 10794676, 11824937, 14502423, 14530974]; SLC13A4 [PMID 10535998, 11824937, 14502423, 14530974, 15607730]; SLC13A5 [PMID 8946005, 8967342, 11824937, 12177002, 12445824, 14502423 and 1 more]; SLC17A1 [PMID 8815811, 11824937, 12750889, 12759754, 12811560, 14502423 and 1 more]; SLC17A2 [PMID 8815811, 11824937, 12750889, 12759754, 12811560, 14502423 and 1 more]; SLC17A3 [PMID 8815811, 11824937, 12750889, 12759754, 12811560, 14502423 and 1 more]; SLC17A4 [PMID 8815811, 11824937, 12750889, 12759754, 12811560, 14502423 and 1 more]; SLC17A6 [PMID 11432869, 11824937, 12811560, 14502423, 15383652]; SLC17A7 [PMID 11432869, 11824937, 12811560, 14502423, 15383652]; SLC17A8 [PMID 11432869, 11824937, 12811560, 14502423, 15383652]; SLC1A5 [PMID 14502423, 14530974]; SLC20A1 [PMID 8815811, 11824937, 12750889, 12759754, 12811560, 14502423 and 1 more]; SLC23A1 [PMID 10471399, 10556483, 10556521, 10631088, 11824937, 14502423 and 2 more]; SLC24A2 [PMID 9478004, 10484410, 10662833, 11294880, 11824937, 12379639 and 3 more]; SLC24A3 [PMID 9478004, 10484410, 10662833, 11294880, 11824937, 12379639 and 3 more]; SLC27A2 [PMID 10479480, 11824937, 12856180, 14502423, 14530974, 15522816]; SLC27A3 [PMID 9878842, 11824937, 12856180, 14502423, 14530974, 15522816]; SLC27A4 [PMID 9878842, 11824937, 12856180, 14502423, 14530974, 15522816]; SLC27A5 [PMID 10479480, 11824937, 12856180, 14502423, 14530974, 15522816]; SLC34A2 [PMID 8815811, 11824937, 12750889, 12759754, 12811560, 14502423 and 1 more]; SLC34A3 [PMID 8815811, 11824937, 12750889, 12759754, 12811560, 14502423 and 1 more]; SLC36A1 [PMID 11390972, 11824937, 11959859, 14502423, 14530974].
SLC1A4 catalyses a step that follows the step catalysed by SLC38A1 [PMID 1348489, 7534987, 8954799, 10747860, 10891391, 10930503 and 10 more]; SLC38A2 [PMID 1348489, 7534987, 8954799, 10747860, 10891391, 10930503 and 10 more]; SLC38A3 [PMID 10823827, 11824937, 12845534, 14502423, 14530974, 18195088]; SLC38A4 [PMID 1348489, 7534987, 8954799, 10747860, 10891391, 10930503 and 10 more]; SLC38A5 [PMID 10823827, 11824937, 12845534, 14502423, 14530974, 18195088]; SLC3A1 [PMID 10958334, 11546643, 14502423, 14530974, 14770310, 18195088 and 1 more]; SLC3A2 [PMID 200, 10574970, 10734121, 10863037, 11546643, 11824937 and 4 more]; SLC43A2 [PMID 14530974, 14624363, 15659399]; SLC4A10 [PMID 11824937, 14502423, 14530974, 14722772]; SLC4A7 [PMID 10993873, 11824937, 11875267, 14502423, 14530974, 14722772]; SLC4A8 [PMID 11824937, 14502423, 14530974, 14722772]; SLC5A1 [PMID 1372904, 2490366, 7537337, 7789985, 8063771, 8559252 and 11 more]; SLC5A10 [PMID 1372904, 1415574, 7537337, 7789985, 8282810, 11133510 and 6 more]; SLC5A11 [PMID 1372904, 7537337, 7789985, 11824937, 12039040, 12133831 and 4 more]; SLC5A12 [PMID 1372904, 1415574, 7537337, 7789985, 8282810, 11133510 and 6 more]; SLC5A2 [PMID 1372904, 1415574, 7537337, 7789985, 8282810, 11133510 and 6 more]; SLC5A3 [PMID 1372904, 1415574, 2490366, 7537337, 7789985, 8063771 and 17 more]; SLC5A5 [PMID 1372904, 2490366, 7537337, 7789985, 8063771, 8559252 and 11 more]; SLC5A7 [PMID 11027560, 11068039, 11824937, 12675135, 14502423, 14530974]; SLC5A9 [PMID 1372904, 1415574, 7537337, 7789985, 8282810, 11133510 and 7 more]; SLC6A1 [PMID 11824937, 12719981, 14502423, 14530974]; SLC6A11 [PMID 11824937, 12719981, 14502423, 14530974]; SLC6A12 [PMID 11824937, 12719981, 14502423, 14530974]; SLC6A13 [PMID 11824937, 12719981, 14502423, 14530974]; SLC6A14 [PMID 1348489, 7534987, 8954799, 10747860, 10891391, 10930503 and 11 more].
SLC1A4 catalyses a step that follows the step catalysed by SLC6A2 [PMID 11824937, 12719981, 14502423, 14530974]; SLC6A20 [PMID 11824937, 14502423, 15632147, 18195088, 18400692, 19184091 and 1 more]; SLC6A3 [PMID 11824937, 12719981, 14502423, 14530974]; SLC6A4 [PMID 11824937, 12719981, 14502423, 14530974]; SLC6A5 [PMID 11824937, 12719981, 14502423, 14530974]; SLC6A6 [PMID 11824937, 12719981, 14502423, 14530974]; SLC6A7 [PMID 11824937, 12719981, 14502423, 14530974]; SLC6A8 [PMID 11824937, 12719981, 14502423, 14530974]; SLC7A1 [PMID 1348489, 7534987, 8954799, 10747860, 10891391, 10930503 and 8 more]; SLC7A10 [PMID 10734121, 10863037, 14502423, 14530974, 14770310]; SLC7A11 [PMID 11824937, 14502423, 14770310]; SLC7A2 [PMID 1348489, 7534987, 8954799, 10747860, 10891391, 10930503 and 8 more]; SLC7A3 [PMID 1348489, 7534987, 8954799, 10747860, 10891391, 10930503 and 8 more]; SLC7A5 [PMID 11824937, 14502423, 14530974, 14770309, 14770310]; SLC7A6 [PMID 11546643, 11824937, 14502423, 14530974, 14770309, 14770310 and 1 more]; SLC7A7 [PMID 11546643, 14530974, 14770310, 18195088]; SLC7A8 [PMID 200, 10574970, 10734121, 10863037, 14530974, 14770310 and 1 more]; SLC7A9 [PMID 10958334, 11546643, 14502423, 14530974, 18195088, 19184091]; SLC8A2 [PMID 2484986, 11824937, 12406570, 14502423, 14530974]; SLC9A1 [PMID 2536298, 2581505, 7631746, 7759094, 8199403, 8595899 and 6 more]; SLC9A2 [PMID 2536298, 2581505, 7631746, 7759094, 8199403, 8595899 and 6 more]; SLC9A3 [PMID 2536298, 2581505, 7631746, 7759094, 8199403, 8595899 and 6 more]; SLC9A4 [PMID 2536298, 2581505, 7631746, 7759094, 8199403, 8595899 and 6 more]; THNSL1 [PMID 14530974].
SLC1A4 catalyses a step that precedes the step catalysed by ABCA1 [PMID 11824937, 14502423, 14530974, 14770309, 14770310]; ADSS2 [PMID 1592113, 11824937, 14502423]; ASNS [PMID 2564390, 2886907, 11824937, 14502423]; ATG9B [PMID 14530974, 18042542]; ATP1A1 [PMID 8833915, 9159180, 10456317, 11824937, 14502423, 14530974]; ATP1A2 [PMID 8833915, 9159180, 10456317, 11824937, 14502423, 14530974]; ATP1A3 [PMID 8833915, 9159180, 10456317, 11824937, 14502423, 14530974]; ATP1A4 [PMID 8833915, 9159180, 10456317, 11824937, 14502423, 14530974]; ATP1B1 [PMID 8833915, 9159180, 10456317, 11824937, 14502423, 14530974]; ATP1B2 [PMID 8833915, 9159180, 10456317, 11824937, 14502423, 14530974]; ATP1B3 [PMID 8833915, 9159180, 10456317, 11824937, 14502423, 14530974]; ATP1B4 [PMID 8833915, 9159180, 10456317, 11824937, 14502423, 14530974]; BCAT1 [PMID 6933702, 9165094, 11824937, 14502423]; CAD [PMID 2565865, 6469715, 8619816, 10347152, 11824937, 14502423 and 1 more]; CDO1 [PMID 14514920, 14530974, 17135237]; CLTRN [PMID 11824937, 14502423, 15632147, 18195088, 18400692, 19184091 and 1 more]; CNDP1 [PMID 4919261, 6993048, 12473676, 14502423, 14530974, 20178671]; CNDP2 [PMID 4919261, 6993048, 12473676, 14502423, 14530974, 20178671]; FPGS [PMID 10777604, 11824937, 14502423]; GAD1 [PMID 1924293, 8088791, 11824937, 14502423]; GAD2 [PMID 1924293, 8088791, 11824937, 14502423]; GCLC [PMID 9675072, 11824937, 14502423, 14530974]; GCLM [PMID 9675072, 11824937, 14502423, 14530974]; GGT1 [PMID 14502423, 14530974, 15469854]; GLUL [PMID 11824937, 14502423].
SLC1A4 catalyses a step that precedes the step catalysed by GOT1 [PMID 2225456, 3346220, 6930651, 7113743, 11824937, 14502423 and 2 more]; GPT [PMID 1931970, 11824937, 11863375, 14502423, 14530974]; GPT2 [PMID 11824937, 11863375, 14502423, 14530974]; HIBCH [PMID 1968061, 11824937, 14502423]; KYAT1 [PMID 8908429, 10559215, 10756023, 11824937, 14502423]; LGSN [PMID 11824937, 14502423]; NME1 [PMID 1968061, 3511062, 11824937, 14502423]; NME1-NME2 [PMID 1968061, 3511062, 11824937, 14502423]; NME2 [PMID 1968061, 3511062, 11824937, 14502423]; NME3 [PMID 1968061, 3511062, 11824937, 14502423]; NME4 [PMID 1968061, 3511062, 11824937, 14502423]; NME5 [PMID 1968061, 3511062, 11824937, 14502423]; NME6 [PMID 1968061, 3511062, 11824937, 14502423]; NME7 [PMID 1968061, 3511062, 11824937, 14502423]; NOS3 [PMID 14530974, 18042542]; PAICS [PMID 11824937, 14502423]; PKLR [PMID 1968061, 3511062, 11824937, 14502423]; PKM [PMID 1968061, 3511062, 11824937, 14502423]; PLD2 [PMID 11182251, 14530974]; PLPBP [PMID 14502423, 14530974]; PPCS [PMID 11923312, 14530974]; PSAT1 [PMID 11824937, 12633500, 14502423]; PTDSS1 [PMID 14530974, 19014349]; PTDSS2 [PMID 14530974, 19014349]; RPL36A [PMID 11923312, 12906824, 14530974, 15893380].
SLC1A4 catalyses a step that precedes the step catalysed by SDS [PMID 2674117, 12361482, 14530974, 18342636]; SHMT1 [PMID 8505317, 8611185, 9038835, 14530974]; SLC12A1 [PMID 7629105, 8640224, 10617769, 11824937, 12657561, 12739168 and 2 more]; SLC13A1 [PMID 10811962, 11161786, 11824937, 14502423, 14530974]; SLC13A2 [PMID 8946005, 8967342, 11824937, 12177002, 12445824, 14502423 and 1 more]; SLC13A3 [PMID 10099705, 10794676, 11824937, 14502423, 14530974]; SLC13A4 [PMID 10535998, 11824937, 14502423, 14530974, 15607730]; SLC13A5 [PMID 8946005, 8967342, 11824937, 12177002, 12445824, 14502423 and 1 more]; SLC17A1 [PMID 8815811, 11824937, 12750889, 12759754, 12811560, 14502423 and 1 more]; SLC17A2 [PMID 8815811, 11824937, 12750889, 12759754, 12811560, 14502423 and 1 more]; SLC17A3 [PMID 8815811, 11824937, 12750889, 12759754, 12811560, 14502423 and 1 more]; SLC17A4 [PMID 8815811, 11824937, 12750889, 12759754, 12811560, 14502423 and 1 more]; SLC17A6 [PMID 11432869, 11824937, 12811560, 14502423, 15383652]; SLC17A7 [PMID 11432869, 11824937, 12811560, 14502423, 15383652]; SLC17A8 [PMID 11432869, 11824937, 12811560, 14502423, 15383652]; SLC1A5 [PMID 14502423, 14530974]; SLC20A1 [PMID 8815811, 11824937, 12750889, 12759754, 12811560, 14502423 and 1 more]; SLC23A1 [PMID 10471399, 10556483, 10556521, 10631088, 11824937, 14502423 and 2 more]; SLC24A2 [PMID 9478004, 10484410, 10662833, 11294880, 11824937, 12379639 and 3 more]; SLC24A3 [PMID 9478004, 10484410, 10662833, 11294880, 11824937, 12379639 and 3 more]; SLC25A12 [PMID 11824937, 14502423, 14598172]; SLC25A13 [PMID 11824937, 14502423, 14598172]; SLC25A18 [PMID 11824937, 14502423, 14598172]; SLC25A22 [PMID 11824937, 14502423, 14598172]; SLC27A2 [PMID 10479480, 11824937, 12856180, 14502423, 14530974, 15522816].
SLC1A4 catalyses a step that precedes the step catalysed by SLC27A3 [PMID 9878842, 11824937, 12856180, 14502423, 14530974, 15522816]; SLC27A4 [PMID 9878842, 11824937, 12856180, 14502423, 14530974, 15522816]; SLC27A5 [PMID 10479480, 11824937, 12856180, 14502423, 14530974, 15522816]; SLC34A2 [PMID 8815811, 11824937, 12750889, 12759754, 12811560, 14502423 and 1 more]; SLC34A3 [PMID 8815811, 11824937, 12750889, 12759754, 12811560, 14502423 and 1 more]; SLC36A1 [PMID 11390972, 11824937, 11959859, 14502423, 14530974]; SLC38A1 [PMID 1348489, 7534987, 8954799, 10747860, 10891391, 10930503 and 10 more]; SLC38A2 [PMID 1348489, 7534987, 8954799, 10747860, 10891391, 10930503 and 10 more]; SLC38A3 [PMID 10823827, 11824937, 12845534, 14502423, 14530974, 18195088]; SLC38A4 [PMID 1348489, 7534987, 8954799, 10747860, 10891391, 10930503 and 10 more]; SLC38A5 [PMID 10823827, 11824937, 12845534, 14502423, 14530974, 18195088]; SLC3A1 [PMID 10958334, 11546643, 14502423, 14530974, 14770310, 18195088 and 1 more]; SLC3A2 [PMID 200, 10574970, 10734121, 10863037, 11546643, 11824937 and 4 more]; SLC43A2 [PMID 14530974, 14624363, 15659399]; SLC4A10 [PMID 11824937, 14502423, 14530974, 14722772]; SLC4A7 [PMID 10993873, 11824937, 11875267, 14502423, 14530974, 14722772]; SLC4A8 [PMID 11824937, 14502423, 14530974, 14722772]; SLC5A1 [PMID 1372904, 2490366, 7537337, 7789985, 8063771, 8559252 and 11 more]; SLC5A10 [PMID 1372904, 1415574, 7537337, 7789985, 8282810, 11133510 and 6 more]; SLC5A11 [PMID 1372904, 7537337, 7789985, 11824937, 12039040, 12133831 and 4 more]; SLC5A12 [PMID 1372904, 1415574, 7537337, 7789985, 8282810, 11133510 and 6 more]; SLC5A2 [PMID 1372904, 1415574, 7537337, 7789985, 8282810, 11133510 and 6 more]; SLC5A3 [PMID 1372904, 1415574, 2490366, 7537337, 7789985, 8063771 and 17 more]; SLC5A5 [PMID 1372904, 2490366, 7537337, 7789985, 8063771, 8559252 and 11 more]; SLC5A7 [PMID 11027560, 11068039, 11824937, 12675135, 14502423, 14530974].
SLC1A4 catalyses a step that precedes the step catalysed by SLC5A9 [PMID 1372904, 1415574, 7537337, 7789985, 8282810, 11133510 and 7 more]; SLC6A1 [PMID 11824937, 12719981, 14502423, 14530974]; SLC6A11 [PMID 11824937, 12719981, 14502423, 14530974]; SLC6A12 [PMID 11824937, 12719981, 14502423, 14530974]; SLC6A13 [PMID 11824937, 12719981, 14502423, 14530974]; SLC6A14 [PMID 1348489, 7534987, 8954799, 10747860, 10891391, 10930503 and 11 more]; SLC6A2 [PMID 11824937, 12719981, 14502423, 14530974]; SLC6A20 [PMID 11824937, 14502423, 15632147, 18195088, 18400692, 19184091 and 1 more]; SLC6A3 [PMID 11824937, 12719981, 14502423, 14530974]; SLC6A4 [PMID 11824937, 12719981, 14502423, 14530974]; SLC6A5 [PMID 11824937, 12719981, 14502423, 14530974]; SLC6A6 [PMID 8010975, 11824937, 12719981, 14502423, 14530974]; SLC6A7 [PMID 11824937, 12719981, 14502423, 14530974]; SLC6A8 [PMID 11824937, 12719981, 14502423, 14530974]; SLC7A1 [PMID 1348489, 7534987, 8954799, 10747860, 10891391, 10930503 and 8 more]; SLC7A10 [PMID 10734121, 10863037, 14502423, 14530974, 14770310]; SLC7A11 [PMID 11824937, 14502423, 14770310]; SLC7A2 [PMID 1348489, 7534987, 8954799, 10747860, 10891391, 10930503 and 8 more]; SLC7A3 [PMID 1348489, 7534987, 8954799, 10747860, 10891391, 10930503 and 8 more]; SLC7A5 [PMID 11824937, 14502423, 14530974, 14770309, 14770310]; SLC7A6 [PMID 11546643, 11824937, 14502423, 14530974, 14770309, 14770310 and 1 more]; SLC7A7 [PMID 11546643, 14530974, 14770310, 18195088]; SLC7A8 [PMID 200, 10574970, 10734121, 10863037, 14530974, 14770310 and 1 more]; SLC7A9 [PMID 10958334, 11546643, 14502423, 14530974, 18195088, 19184091]; SLC8A2 [PMID 2484986, 11824937, 12406570, 14502423, 14530974].
SLC1A4 catalyses a step that precedes the step catalysed by SLC9A1 [PMID 2536298, 2581505, 7631746, 7759094, 8199403, 8595899 and 6 more]; SLC9A2 [PMID 2536298, 2581505, 7631746, 7759094, 8199403, 8595899 and 6 more]; SLC9A3 [PMID 2536298, 2581505, 7631746, 7759094, 8199403, 8595899 and 6 more]; SLC9A4 [PMID 2536298, 2581505, 7631746, 7759094, 8199403, 8595899 and 6 more]; SLC9A7 [PMID 11279194, 11824937, 14502423, 14530974, 15522866]; SLC9A8 [PMID 11279194, 11824937, 14502423, 14530974, 15522866]; SPTLC1 [PMID 9363775, 14530974]; SPTLC2 [PMID 9363775, 14530974].
SLC1A4 controls transport of the chemical L-alanine [PMID 14502423, 14530974]; L-aspartate(1-) [PMID 11824937, 14502423]; L-cysteine [PMID 14530974]; L-glutamate(1-) [PMID 11824937, 14502423]; L-proline [PMID 11824937, 14502423]; L-serine [PMID 14530974]; L-threonine [PMID 14530974]; Sodium [PMID 11824937, 14502423, 14530974]; trans-4-hydroxy-L-proline [PMID 14502423].